Pathway figure: Research of Fluridone’s Effects on Growth and Pigment Accumulation of Haematococcus pluvialis Based on Transcriptome Sequencing
Paper: Research of Fluridone’s Effects on Growth and Pigment Accumulation of Haematococcus pluvialis Based on Transcriptome Sequencing. Jinpeng Sun, et al. Int J Mol Sci. 2022 Mar;23(6):3122. PMC8954833, F8

Caption: Represents the names of some metabolites and enzymes in the carotenoid metabolic pathway of Haematococcus pluvialis. Green indicates downregulation of related enzyme genes, red indicates upregulation, yellow indicates the possible action site of fluridone, and dashed arrows indicate omitted metabolic processes.
